Decrease, intratesticular testosterone levels leads to anogenital distance (AGD), decreased
Key event relationship 3449, AOP-Wiki
Upstream event: Decrease, intratesticular testosterone levels
Downstream event: anogenital distance (AGD), decreased

Taxa (evidence): mammals, rat (high)
Life stages: Foetal (high)
Sex: Male (high)

Part of:
- Decreased testosterone synthesis leading to short anogenital distance (AGD) in male (mammalian) offspring (AOP 307)

Description:
This non-adjacent KER describes a fetal decrease in testicular testosterone leading to short AGD in male offspring. In this KER, intratesticular testosterone levels can both be measured in whole testes extracts or by measuring ex vivo testosterone production from exposed testes.
In male mammals, the testes first differentiate in early fetal life and start synthesizing testosterone through the steroidogenesis pathway. Although the adrenal glands may also produce testosterone, the testes are the main site of testosterone production (Naamneh Elzenaty et al., 2022). Testosterone is secreted to initiate male reproductive differentiation in the peripheral tissues, either directly acting on the androgen receptor (AR) or through conversion to the more potent androgen dihydrotestosterone (DHT). The androgen hormones initiate masculinization, including elongation of the perineum, which is suggested to involve the perineal muscle complex levator ani bulbocavernous (LABC). LABC expresses AR and increases in size by androgen programming (Schwartz CL et al., 2019). The perineum is programmed in the masculinization programming window (GD 16-20 in rats, GW 8-14 in humans), when testicular testosterone production is high (Sharpe RM, 2020; Welsh M et al., 2014). Thus, a decrease in testicular testosterone levels in this window may limit the AR signaling in the LABC, leading to less elongation of the perineum and a short AGD.

Evidence collection:
Evidence Collection Strategy
A systematic approach was used to collect evidence based on the methodology described in (Holmer et al., 2024). The evidence collection for this KER was done concurrently with the evidence collection for KER 3349 ‘decreased circulating testosterone leads to decreased AGD’, for which the same search string was used. The extracted data was then at the end divided into each KER. See figure 1: 4am0temoj0_Figure_1.pdf
Search strategy
Search strings were synthesized for PubMed and Web of Science Core Collection based on the review question ‘Does decreased testosterone during fetal development lead to decreased anogenital distance in male mammals?’
Search string in PubMed: "testosterone*" AND ("anogenital distance*” OR “AGD”)
Search string in Web of Science Core Collection: "testosterone*" AND ("anogenital distance*” OR "AGD")
Title & abstract screening:
Retrieved articles were screened in the online tool RAYYAN https://www.rayyan.ai/
After removal of duplicates, the titles and abstracts of the remaining 649 articles were screened according to pre-defined inclusion and exclusion criteria:
Inclusion criteria:
- In vivo studies in male mammals where fetal testosterone is reduced and AGD is measured1
- Reviews on AGD
- Epidemiologic studies with measurement of testosterone levels and AGD as an outcome
- In vitro, ex vivo, and in vivo mechanistic studies on AGD
Exclusion criteria:
- Papers not in English
- Abstracts and other non-full text publications
1In cases where this criterion could not be determined by reading the abstract, the full texts were checked in the reference manager Zotero to determine if the testosterone levels were reduced, and when the measurements were made.
Full text review, data extraction and reliability evaluation of animal studies:
For the in vivo studies, the full-text papers were reviewed using the same exclusion criteria as in the title & abstract screening, and data were extracted from the included papers into an Excel template. In parallel, methodological reliability was assessed using the online tool Science in Risk Assessment and Policy (SciRAP; http://www.scirap.org, see appendix 1: Microsoft Word - KER 3449_Appendix 1.docx). Based on the SciRAP evaluations, animal studies were assigned a reliability category using the principles outlined in table 1. Studies were divided into different datasets, if multiple different chemicals, different exposure windows or different timepoints of measurement of AGD were included.
Moreover, as this KER was made in parallel with several other KER for other male reproductive endpoints (nipple retention and hypospadias), eight studies retrieved in the searches for these KERs and measuring AGD, but not detected in the search for this KER were also added, data extracted and evaluated for reliability.
The collected data was then filtered to only include data sets measuring intratesticular testosterone, either in whole testes or production during ex vivo testes culture.
Overall confidence in the collected data was assessed according to the principles outlined in table 2. Only studies in reliability categories 1 (reliable without restriction) and 2 (reliable with restriction) were used for the assessment of overall confidence in the data. This resulted in 24 in vivo data set for empirical evidence.
Table 1 Principles for translation SciRAP evaluations into reliability categories.
Reliability Category | Principles for Categorization
1.Reliable without restriction | SciRAP methodological quality Score > 80 and all key criteriaa are “Fulfilled” and there are no deficiencies in the non-key criteria that might affect study reliability.
2. Reliable with restriction | SciRAP methodological quality Score > 65 and one or several of the key criteria are “Partially Fulfilled” or there are minor deficiencies in the non-key criteria that might affect study reliability.
3. Not reliable | SciRAP methodological quality Score < 65 or one or several of the key criteria are “Not Fulfilled” or there are major deficiencies in the non-key criteria that affect study reliability.
4. Not assignable | Two or more of the key criteria are “Not Determined”
aKey criteria were criteria judged as specifically critical for reliability of the data for this KER and were determined a priori. The key criteria for this data collection are outlined in appendix 1.
Table 2 Principles for evaluation of overall confidence in data
Level of confidence | Principles for Categorizationa
Strong | Effects were observed in one or more studies judged as reliable without restriction or reliable with restriction; there are no conflicting results from studies judged as reliable with or without restriction. OR Effects were observed in one or more studies judged as reliable without restriction or reliable with restriction but conflicting results, i.e. no or opposite effects were observed in other studies judged as reliable with or without restriction. However, conflicts of results can be explained by differences in study design, for example different exposure periods, doses or animal species or cell models.
Moderate | Effects were observed in one or more studies judged as reliable without restriction or reliable with restriction but conflicting results, i.e., no or opposite effects were observed in other studies judged as reliable with or without restriction. Conflicts of results cannot be explained by differences in study design, for example different exposure periods, doses or animal species or cell models. Effects were observed in at least half of the studies.
Weak | Effects were observed in one or more studies judged as reliable without restriction or reliable with restriction but conflicting results, i.e., no or opposite effects were observed in other studies judged as reliable with or without restriction. Conflicts of results cannot be explained by differences in study design, for example different exposure periods, doses or animal species or cell models. Effects were observed in fewer than half of the studies. OR Effects were only observed in one or more studies judged as not reliable or not assignable.
No effect | No effects were observed in any of the studies reviewed.
a Conflicting results from studies judged as not reliable do not impact categorization.

Biological plausibility:
The biological plausibility for this KER is judged to be high given the canonical biological knowledge on normal reproductive development.
Sexual differentiation in males, including elongation (masculinization) of the perineum, is initiated and programmed in fetal life. Around GW 8 in humans and GD16 in rats, the testes have formed and start synthesizing testosterone through the steroidogenesis pathway. Testicular testosterone is secreted to either act directly on the AR or be converted to the more potent androgen hormone (DHT). AR activation in the perineum of males programs it to elongate, resulting in a longer AGD in males than in females (~twice the length in rats and humans) (Murashima et al., 2015b; Trost & Mulhall, 2016; Welsh M et al., 2014)
The programming of the reproductive tissues, including masculinization of the perineum happens in the masculinization programming window (GD 16-20 in rats, GW 8-14 in humans) (Welsh M et al., 2014).
Given the dependency of testosterone for elongation of the perineum, either through direct AR activation or conversion to DHT, it is highly plausible that a decrease in testicular levels of testosterone will lead to a shorter AGD in males.

Empirical evidence:
The overall empirical evidence for this KER is judged as strong.
A total of 19 data sets were collected as evidence for this KER (table 3 and appendix 2: Microsoft Word - KER 3449_appendix 2.docx). Of these, 14 studies, all in rats, show that exposure to a stressor that decreased fetal intratesticular testosterone also caused a short AGD.
Table 3 Empirical evidence for KER 3449 LOAEL: Lowest observed adverse effect level; NOAEL: No observed adverse effect level; ITT: Intratesticular testosterone measured in whole testes; Ex vivo: Testosterone production measured by incubation of testes and collection of media. See appendix 2 for specifications.
Species | Stressors(s) | Effect on upstream event (intratesticular or ex vivo testosterone) | Effect on downstream event (AGD)1 | Reference
Rat | α-cypermethrin | LOAEL 5 mg/kg | No effect NOAEL 10 mg/kg | (Saillenfait AM et al., 2017)
Rat | Butyl benzyl phthalate | LOAEL 500 mg/kg | LOAEL 500 mg/kg at PND2, but not adult | (Hotchkiss AK et al., 2004)
Rat | Butyl benzyl phthalate + Linuron | LOAEL 500 + 75 mg/kg | LOAEL 500 + 75 mg/kg | (Hotchkiss AK et al., 2004)
Rat | Dibutyl phthalate | LOAEL 500 mg/kg | LOAEL 500 mg/kg | (Lourenço AC et al., 2014)
Rat | Dibutyl phthalate | LOAEL 500 mg/kg | LOAEL 100 mg/kg for AGDi, LOAEL 500 mg/kg for AGD | (Martino-Andrade AJ et al., 2009)
Rat | Dibutyl phthalate | LOAEL 500 mg/kg | LOAEL 500 mg/kg | (Pike et al., 2014)
Rat | Dibutyl phthalate | LOAEL 100 mg/kg | LOAEL 500 mg/kg | (Struve MF et al., 2009)
Rat | Dibutyl pthalate | LOAEL 750 mg/kg | LOAEL 750 mg/kg | (van den Driesche et al., 2020)
Rat | Dibutyl phthalate + Diethylhexyl pthalate | LOAEL 100 + 150 mg/kg | No effect NOAEL 100 + 150 mg/kg | (Martino-Andrade AJ et al., 2009)
Rat | Diethylhexyl phthalate | LOAEL 750 mg/kg | LOAEL 750 mg/kg | (Borch J et al., 2004)
Rat | Diethylhexyl phthalate + Diethylhydroxylamine | LOAEL 750 + 400 mg/kg | LOAEL 750 + 400 mg/kg | (Borch J et al., 2004)
Rat | Diisonyl phthalate | Decreased ITT at 600 mg/kg but not at 750 and 900 mg/kg No effect ex vivo | LOAEL 900 mg/kg | (Boberg J et al., 2011)
Rat | Diisobutyl phthalate | LOAEL 250 mg/kg | LOAEL 250 mg/kg for AGD index, no effect on AGD | (Saillenfait AM et al., 2017)
Rat | Diisonyl phthalate | LOAEL 250 mg/kg at GD19 No effect at GD20 NOAEL 750 mg/kg | No effect NOAEL 750 mg/kg | (Clewell et al., 2013)
Rat | Ketoconazole | LOAEL 50 mg/kg No effect ex vivo | LOAEL 50 mg/kg | (Taxvig et al 2008)
Rat | Linuron | LOAEL 75 mg/kg | LOAEL 75 mg/kg | (Hotchkiss AK et al., 2004)
Rat | Prochloraz | LOAEL 50 mg/kg | LOAEL 50 mg/kg | (Laier P et al., 2006)
Rat | Prochloraz | ITT LOAEL 30 mg/kg No effect ex vivo | No effect NOAEL 30 mg/kg | (Vinggaard AM et al., 2005)
Rat | Mixture (prochloraz, deltamethrin, methiocarb, simazine, tribenuron) | LOAEL 20 mg/kg | No effect NOAEL 20 mg/kg | (Vinggaard AM et al., 2005)
Rat | Mixture (BBP, DBP, DCHP, DEHP, DHEP, DHP, DIBP, DIHEP, DPEP, LIN, DDE, PCZ, PCD, PFQ, VIN) | LOAEL 6.25% of full dose | LOAEL 12.5% of full dose for AGD index, LOAEL 25% of full dose for AGD | (Conley JM et al., 2021)
1NOAEL and LOAEL were, when available, based on AGDi data. For some datasets, only AGD or AGD/bw were available, see appendix 1 for details on each dataset.
Dose concordance
Overall, the empirical evidence supports dose concordance, although with some inconsistencies.
Five different studies show that in utero dibutyl phthalate exposure reduces intratesticular testosterone and AGD. Three of these studies report the same LOAEL for reduced intratesticular testosterone and short AGD, respectively (Lourenço AC et al., 2014; Pike et al., 2014; van den Driesche S et al., 2020). In one study, the LOAEL for reduced intratesticular testosterone was 500 mg/kg/day, while the LOAEL for short AGD was 100 mg/kg/day, thus not showing dose concordance (Martino-Andrade AJ et al., 2009). In contrast, another study reports 100 mg/kg/day as LOAEL for reduced intratesticular testosterone and 500 mg/kg/day as LOAEL for short AGD (Struve MF et al., 2009).
Two studies used prochloraz as the stressor. One study showed a reduction in testosterone in the testes at a dose of 30 mg/kg bw/day, but no effect on ex vivo testosterone production or on AGD (Vinggaard AM et al., 2005). The other study tested 50 and 150 mg/kg bw/day prochloraz and found an effect on both intratesticular testosterone (both in testes and ex vivo) and on AGD in the male offspring (Laier P et al., 2006).
Of the remaining empirical evidence, most studies report the same LOAEL for reduced intratesticular testosterone and short AGD, but for many of these cases only one chemical dose was tested.
Temporal concordance
Overall, the empirical evidence supports temporal concordance.
In several of the studies, AGD was measured at a later timepoint, often postnatally, than intratesticular testosterone. For example, exposure of rats from GD14-18 to a mixture of butyl benzyl phthalate (500 mg/kg bw/day) and linuron (75 mg/kg bw/day) reduced intratesticular testosterone levels at GD18 and caused short AGD in the males, which could be measured at both PND2 and in adult rats (Hotchkiss AK et al., 2004). Exposure to only 500 mg/kg bw/day butyl benzyl phthalate (500 mg/kg bw/day) from GD14-18 also reduced intratesticular testosterone levels at GD18 and caused short AGD at PND2, but in adult males, the effect on AGD was no longer significant. Exposure to linuron alone (75 mg/kg bw/day) in the same study caused both reduced intratesticular testosterone and short AGD at PND2 and in adult males (Hotchkiss AK et al., 2004). This may indicate that the fetal effect on AGD is best detected in early postnatal life.
In ten studies, AGD was measured prenatally, either at the same time or a day after the intratesticular testosterone measurements. Three of these studies did not find an effect on short AGD when intratesticular testosterone was measured. For example, exposure to α-cypermethrin from GD13-19 in four different doses reduced ex vivo testosterone production in testes at GD19 with LOAEL of 5 mg/kg bw/day, but AGD at GD19 was not affected at this dose or at 10 mg/kg bw/day (Saillenfait AM et al., 2017). In the same study, however, exposure to diisobutyl phthalate (250 mg/kg bw/day) caused both a reduction in ex vivo testosterone and AGD on GD19, although the effect on AGD was small (Saillenfait AM et al., 2017).
Incidence concordance
Because the data mainly includes chemicals at different doses and exposure windows, and all data are continuous, they do not firmly establish incidence concordance of this KER. However, a few studies have used the same stressors at the same doses and provide some information on incidence concordance.
Five studies used the stressor dibutyl phthalate, three of them testing the same two doses, 100 and 500 mg/kg bw/day, although with slightly different exposure windows and timepoints of AGD measurement. Of these three studies, two found the LOAEL for reduced intratesticular testosterone to be 500 mg/kg bw/day (Martino-Andrade AJ et al., 2009; Pike et al., 2014), while one detected a reduction in testosterone at 100 mg/kg bw/day (Struve MF et al., 2009). Regarding AGD, one study reported 100 mg/kg bw/day as the LOAEL, i.e. lower than the LOAEL for intratesticular testosterone (Martino-Andrade AJ et al., 2009), while the others reported 500 mg/kg bw/day as the LOAEL (Pike et al., 2014; Struve MF et al., 2009). Thus, these studies are conflicting regarding incidence concordance.
There are also three studies using diisobutyl phthalate as stressor. These vary more in terms of doses, but overall they see subtle and more uncertain effects on both intratesticular testosterone and AGD with LOAELs ranging from 50 to 250 mg/kg bw/day for both measurements (Clewell et al., 2013; Saillenfait AM et al., 2017; Taxvig C et al., 2008).

Uncertainties and inconsistencies:
One uncertainty in empirical data for this KER is the studies where intratesticular testosterone was measured in an ex vivo testes incubation experiment. With this method, there is an uncertainty of the direct relationship between the ex vivo secretion, as testosterone was measured in media, and the exact intratesticular testosterone levels. However, in most of the studies using this ex vivo method, intratesticular testosterone was also measured in testes homogenates (see appendix 2) with similar outcomes using both methods, suggesting that ex vivo testosterone production after incubation can be used as a proxy for intratesticular testosterone , exemplified by very identical measurements in (Borch J et al., 2004). In the three studies, only measure testosterone production ex vivo (Conley JM et al., 2021; Saillenfait AM et al., 2017), the uncertainty in this measurements should be kept in mind.
Five data sets did not measure any effect of the stressors on AGD. In two cases, this could be due to the AGD measurements either being measured too early to measure detectable differences between groups (Saillenfait AM et al., 2017) or having too high variance to gain statistical significance (Martino-Andrade AJ et al., 2009). In the three other cases, the lack of effect on AGD was likely due to only testing one dose of the stressor (Vinggaard AM et al., 2005) (dose concordance) or the doses tested were too low (Clewell et al., 2013).
Another uncertainty is the inconsistencies between studies for the stressor dibutyl phthalate. One study report the LOAEL for reduced intratesticular testosterone as 100 mg/kg/day (Struve MF et al., 2009), while others report 500 mg/kg/day (one of these only use on dose) (Lourenço AC et al., 2014; Martino-Andrade AJ et al., 2009; Pike et al., 2014). Similarly, the LOAEL for short AGD is inconsistent, with 500 mg/kg/day being reported in three studies (Lourenço AC et al., 2014; Pike et al., 2014; Struve MF et al., 2009), and 100 mg/kg/day being reported in one (Martino-Andrade AJ et al., 2009).
Finally, one study containing uncertainties is a study on diisonyl phthalate (Boberg et al., 2011). In this study, exposure from GD7-21 to 600 mg/kg/day, but not 750 or 900 mg/kg bw/day reduced intratesticular testosterone, while 900 mg/kg/day caused short AGD. However, both 750 and 900 mg/kg bw/dag diisonyl phthalate tended to decrease intratesticular testosterone levels, and the lack of statistical significance may therefore be explained by a low sample size for these measurements (n=3-4 litters, 1-2 testes per litter).

Known modulating factors:
There are no known modulating factors for this KER.

Response-response relationship:
There are no direct models for reductions in intratesticular testosterone levels and AGD. A model for phthalates has been developed, aiming to predict reductions in AGD based on the reduction in ex vivo testosterone production. In this model, a 5-parameter logistic regression model, around 60% testosterone reduction can cause a decreased AGD, with a steep declining curve as testosterone production decreases. It must be emphasized that this model, however, was only developed for the phthalates and does therefore not directly evidence the same relationship for other stressors reducing testosterone levels (Earl Gray L Jr et al., 2024).

Time scale:
The exact timescale of this KER depends on the species, but it may take days or weeks for growth changes in the perineum to be measurable. In humans, testosterone production in the testes begin around GW8, and sexual dimorphism of the perineum between males and females can be measured by GW11-13, reaching the full 2:1 male:female ratio in length at GW17-20 (Thankamony A et al., 2016)

Feedback loops:
There are no known feedback/feedforward loops for this KER

Taxonomic applicability:
Taxonomic applicability
Testosterone, synthesized in the testis, is essential for growth (masculinization) of the male perineum in all mammals. It is therefore biologically plausible that this KER is applicable to all mammals (Murashima et al., 2015a). The empirical evidence in this KER strongly supports the applicability to rats in particular. Given the knowledge of normal reproductive development, the KER is also considered applicable to humans.
Sex applicability
Testes are the primary male sex organs; hence, this KER is only applicable to males. The empirical evidence in this KER supports the applicability in males.
Life stage applicability
The perineum is programmed by androgens during the masculinization programming window, a fetal period during which the testes produce high levels of testosterone. The masculinization programming window is ~gestational day (GD) 16-20 in rats and suggested to be gestational weeks (GW) 8-14 in humans (Sharpe RM, 2020; Welsh M et al., 2014). Once programmed in fetal life, the AGD is believed to be relatively stable, but the perineum can in some cases be responsive to postnatal changes in androgen levels (Schwartz CL et al., 2019; Sharpe RM, 2020; Thankamony A et al., 2016). The empirical evidence in this KER supports the fetal life stage applicability.

References:
Boberg, J., Christiansen, S., Axelstad, M., Kledal, T. S., Vinggaard, A. M., Dalgaard, M., Nellemann, C., & Hass, U. (2011). Reproductive and behavioral effects of diisononyl phthalate (DINP) in perinatally exposed rats. REPRODUCTIVE TOXICOLOGY, 31(2), 200–209. https://doi.org/10.1016/j.reprotox.2010.11.001
Borch J, Ladefoged O, Hass U, & Vinggaard AM. (2004). Steroidogenesis in fetal male rats is reduced by DEHP and DINP, but endocrine effects of DEHP are not modulated by DEHA in fetal, prepubertal and adult male rats. Reproductive Toxicology (Elmsford, N.Y.), 18(1), 53–61. https://doi.org/10.1016/j.reprotox.2003.10.011
Clewell, R. A., Sochaski, M., Edwards, K., Creasy, D. M., Willson, G., & Andersen, M. E. (2013). Disposition of diiosononyl phthalate and its effects on sexual development of the male fetus following repeated dosing in pregnant rats. REPRODUCTIVE TOXICOLOGY, 35, 56–69. https://doi.org/10.1016/j.reprotox.2012.07.001
Conley JM, Lambright CS, Evans N, Cardon M, Medlock-Kakaley E, Wilson VS, & Gray LE Jr. (2021). A mixture of 15 phthalates and pesticides below individual chemical no observed adverse effect levels (NOAELs) produces reproductive tract malformations in the male rat. Environment International, 156, 106615. https://doi.org/10.1016/j.envint.2021.106615
Earl Gray L Jr, Lambright CS, Evans N, Ford J, & Conley JM. (2024). Using targeted fetal rat testis genomic and endocrine alterations to predict the effects of a phthalate mixture on the male reproductive tract. Current Research in Toxicology, 7, 100180. https://doi.org/10.1016/j.crtox.2024.100180
Holmer, M. L., Zilliacus, J., Draskau, M. K., Hlisníková, H., Beronius, A., & Svingen, T. (2024). Methodology for developing data-rich Key Event Relationships for Adverse Outcome Pathways exemplified by linking decreased androgen receptor activity with decreased anogenital distance. Reproductive Toxicology, 128, 108662. https://doi.org/10.1016/j.reprotox.2024.108662
Hotchkiss AK, Parks-Saldutti LG, Ostby JS, Lambright C, Furr J, Vandenbergh JG, & Gray LE Jr. (2004). A mixture of the “antiandrogens” linuron and butyl benzyl phthalate alters sexual differentiation of the male rat in a cumulative fashion. Biology of Reproduction, 71(6), 1852–1861. https://doi.org/10.1095/biolreprod.104.031674
Laier P, Metzdorff SB, Borch J, Hagen ML, Hass U, Christiansen S, Axelstad M, Kledal T, Dalgaard M, McKinnell C, Brokken LJ, & Vinggaard AM. (2006). Mechanisms of action underlying the antiandrogenic effects of the fungicide prochloraz. Toxicology and Applied Pharmacology, 213(2), 160–171. https://doi.org/10.1016/j.taap.2005.10.013
Lourenço AC, Gomes C, Boareto AC, Mueller RP, Nihi F, Andrade LF, Trindade ES, Coelho I, Naliwaiko K, Morais RN, & Martino-Andrade AJ. (2014). Influence of oily vehicles on fetal testis and lipid profile of rats exposed to di-butyl phthalate. Human & Experimental Toxicology, 33(1), 54–63. https://doi.org/10.1177/0960327112474847
Martino-Andrade AJ, Morais RN, Botelho GG, Muller G, Grande SW, Carpentieri GB, Leão GM, & Dalsenter PR. (2009). Coadministration of active phthalates results in disruption of foetal testicular function in rats. International Journal of Andrology, 32(6), 704–712. https://doi.org/10.1111/j.1365-2605.2008.00939.x
Murashima, A., Kishigami, S., Thomson, A., & Yamada, G. (2015a). Androgens and mammalian male reproductive tract development. Biochimica et Biophysica Acta (BBA) - Gene Regulatory Mechanisms, 1849(2), 163–170. https://doi.org/10.1016/j.bbagrm.2014.05.020
Murashima, A., Kishigami, S., Thomson, A., & Yamada, G. (2015b). Androgens and mammalian male reproductive tract development. Biochimica et Biophysica Acta (BBA) - Gene Regulatory Mechanisms, 1849(2), 163–170. https://doi.org/10.1016/j.bbagrm.2014.05.020
Naamneh Elzenaty, R., Du Toit, T., & Flück, C. E. (2022). Basics of androgen synthesis and action. Best Practice & Research Clinical Endocrinology & Metabolism, 36(4), 101665. https://doi.org/10.1016/j.beem.2022.101665
Pike, J., McDowell, E., McCahan, S., & Johnson, K. (2014). Identification of gene expression changes in postnatal rat foreskin after in utero anti-androgen exposure. REPRODUCTIVE TOXICOLOGY, 47, 42–50. https://doi.org/10.1016/j.reprotox.2014.05.011
Saillenfait AM, Sabaté JP, Denis F, Antoine G, Robert A, Roudot AC, Ndiaye D, & Eljarrat E. (2017). Evaluation of the effects of α-cypermethrin on fetal rat testicular steroidogenesis. Reproductive Toxicology (Elmsford, N.Y.), 72, 106–114. https://doi.org/10.1016/j.reprotox.2017.06.133
Schwartz CL, Christiansen S, Vinggaard AM, Axelstad M, Hass U, & Svingen T. (2019). Anogenital distance as a toxicological or clinical marker for fetal androgen action and risk for reproductive disorders. Archives of Toxicology, 93(2), 253–272. https://doi.org/10.1007/s00204-018-2350-5
Sharpe RM. (2020). Androgens and the masculinization programming window: Human-rodent differences. Biochemical Society Transactions, 48(4), 1725–1735. https://doi.org/10.1042/BST20200200
Struve MF, Gaido KW, Hensley JB, Lehmann KP, Ross SM, Sochaski MA, Willson GA, & Dorman DC. (2009). Reproductive toxicity and pharmacokinetics of di-n-butyl phthalate (DBP) following dietary exposure of pregnant rats. Birth Defects Research. Part B, Developmental and Reproductive Toxicology, 86(4), 345–354. https://doi.org/10.1002/bdrb.20199
Taxvig C, Vinggaard AM, Hass U, Axelstad M, Metzdorff S, & Nellemann C. (2008). Endocrine-disrupting properties in vivo of widely used azole fungicides. International Journal of Andrology, 31(2), 170–177. https://doi.org/10.1111/j.1365-2605.2007.00838.x
Thankamony A, Pasterski V, Ong KK, Acerini CL, & Hughes IA. (2016). Anogenital distance as a marker of androgen exposure in humans. Andrology, 4(4), 616–625. https://doi.org/10.1111/andr.12156
Trost, L. W., & Mulhall, J. P. (2016). Challenges in Testosterone Measurement, Data Interpretation, and Methodological Appraisal of Interventional Trials. The Journal of Sexual Medicine, 13(7), 1029–1046. https://doi.org/10.1016/j.jsxm.2016.04.068
van den Driesche S, Shoker S, Inglis F, Palermo C, Langsch A, & Otter R. (2020). Systematic comparison of the male reproductive tract in fetal and adult Wistar rats exposed to DBP and DINP in utero during the masculinisation programming window. Toxicology Letters, 335, 37–50. https://doi.org/10.1016/j.toxlet.2020.10.006
Vinggaard AM, Christiansen S, Laier P, Poulsen ME, Breinholt V, Jarfelt K, Jacobsen H, Dalgaard M, Nellemann C, & Hass U. (2005). Perinatal exposure to the fungicide prochloraz feminizes the male rat offspring. Toxicological Sciences : An Official Journal of the Society of Toxicology, 85(2), 886–897. https://doi.org/10.1093/toxsci/kfi150
Welsh M, Suzuki H, & Yamada G. (2014). The masculinization programming window. Endocrine Development, 27, 17–27. https://doi.org/10.1159/000363609